Equation: guanidinoacetate + ATP = phosphoguanidinoacetate + ADP + H(+)
Left side:
- guanidinoacetate [guanidinoacetic acid zwitterion]: CHEBI:57742; formula C3H7N3O2, charge 0; SMILES NC(=[NH2+])NCC(=O)[O-]
- ATP [ATP(4−)]: CHEBI:30616; formula C10H12N5O13P3, charge -4; SMILES Nc1ncnc2c1ncn2[C@@H]1O[C@H](COP(=O)([O-])OP(=O)([O-])OP(=O)([O-])[O-])[C@@H](O)[C@H]1O
Right side:
- phosphoguanidinoacetate [phosphonatoguanidiniumylacetate(2−)]: CHEBI:57612; formula C3H6N3O5P, charge -2; SMILES [NH2+]=C(NCC(=O)[O-])NP(=O)([O-])[O-]
- ADP [ADP(3−)]: CHEBI:456216; formula C10H12N5O10P2, charge -3; SMILES Nc1ncnc2c1ncn2[C@@H]1O[C@H](COP(=O)([O-])OP(=O)([O-])[O-])[C@@H](O)[C@H]1O
- H(+) [hydron]: CHEBI:15378; formula H, charge 1; SMILES [H+]
Reaction SMILES (left to right): NC(=[NH2+])NCC(=O)[O-].NC1=NC=NC2=C1N=CN2[C@@H]1O[C@H](COP(=O)([O-])OP(=O)([O-])OP(=O)([O-])[O-])[C@@H](O)[C@H]1O>>[NH2+]=C(NCC(=O)[O-])NP(=O)([O-])[O-].NC1=NC=NC2=C1N=CN2[C@@H]1O[C@H](COP(=O)([O-])OP(=O)([O-])[O-])[C@@H](O)[C@H]1O.[H+]
Status: approved, chemically balanced.

Enzymes curated in Swiss-Prot (1 proteins, 1 organisms):
- Hediste diversicolor (Sandworm) (Nereis diversicolor): (P51546)

Literature: PMID:13403909, PMID:5637051

Enzyme classification: EC 2.7.3.1, guanidinoacetate kinase
Gene Ontology function: GO:0047973 guanidinoacetate kinase activity
Cross-references: MetaCyc GUANIDOACETATE-KINASE-RXN; KEGG R02575
Rhea entry RHEA:14145.
